# F6PZL4
Organism: Mus musculus

Ligands in cell-cell communication lists:
- Bst2 (Bone marrow stromal antigen 2): listed by OmniPath ligrecextra; PMID 20193018, 19564354